Organism: Burkholderia orbicola (strain AU 1054)

Sub-pathway: (S)-dihydroorotate from bicarbonate
Step 2 of 3: Aspartate carbamoyltransferase catalytic subunit, gene pyrB (Bcen_0385), UniProt Q1BYK8, EC 2.1.3.2
  carbamoyl phosphate + L-aspartate = N-carbamoyl-L-aspartate + phosphate + H(+) [RHEA:20013]
  Function: Catalyzes the condensation of carbamoyl phosphate and aspartate to form carbamoyl aspartate and inorganic phosphate, the committed step in the de novo pyrimidine nucleotide biosynthesis pathway.
  Evidence for the pathway: by sequence model

Sub-pathway: orotate from (S)-dihydroorotate (quinone route)
Step 1 of 1: Dihydroorotate dehydrogenase (quinone), gene pyrD (Bcen_1074), UniProt Q1BWM4, EC 1.3.5.2
  (S)-dihydroorotate + a quinone = orotate + a quinol [RHEA:30187]
  Cofactors: FMN
  Location: Cell membrane; Peripheral membrane protein
  Function: Catalyzes the conversion of dihydroorotate to orotate with quinone as electron acceptor.
  Evidence for the pathway: by sequence model

Pathway: UMP biosynthesis via de novo pathway (pyrimidine metabolism) in Burkholderia orbicola (strain AU 1054).
